menaquinone-8 + NADH + H(+) = menaquinol-8 + NAD(+)
Rhea reaction RHEA:29243

Participants:
- menaquinone-8: CHEBI:44027; formula C51H72O2, charge 0; SMILES CC(C)=CCC/C(C)=C/CC/C(C)=C/CC/C(C)=C/CC/C(C)=C/CC/C(C)=C/CC/C(C)=C/CC/C(C)=C/CC1=C(C)C(=O)c2ccccc2C1=O
- NADH [NADH(2−)]: CHEBI:57945; formula C21H27N7O14P2, charge -2; SMILES NC(=O)C1=CN([C@@H]2O[C@H](COP(=O)([O-])OP(=O)([O-])OC[C@H]3O[C@@H](n4cnc5c(N)ncnc54)[C@H](O)[C@@H]3O)[C@@H](O)[C@H]2O)C=CC1
- H(+) [hydron]: CHEBI:15378; formula H, charge 1; SMILES [H+]
- menaquinol-8: CHEBI:61684; formula C51H74O2, charge 0; SMILES CC(C)=CCC/C(C)=C/CC/C(C)=C/CC/C(C)=C/CC/C(C)=C/CC/C(C)=C/CC/C(C)=C/CC/C(C)=C/Cc1c(C)c(O)c2ccccc2c1O
- NAD(+) [NAD(1−)]: CHEBI:57540; formula C21H26N7O14P2, charge -1; SMILES NC(=O)c1ccc[n+]([C@@H]2O[C@H](COP(=O)([O-])OP(=O)([O-])OC[C@H]3O[C@@H](n4cnc5c(N)ncnc54)[C@H](O)[C@@H]3O)[C@@H](O)[C@H]2O)c1
Reaction SMILES (left to right): CC(C)=CCC/C(C)=C/CC/C(C)=C/CC/C(C)=C/CC/C(C)=C/CC/C(C)=C/CC/C(C)=C/CC/C(C)=C/C/C1=C(\C)C(=O)C2=CC=CC=C2C1=O.NC(=O)C1=CN([C@@H]2O[C@H](COP(=O)([O-])OP(=O)([O-])OC[C@H]3O[C@@H](N4C=NC5=C4N=CN=C5N)[C@H](O)[C@@H]3O)[C@@H](O)[C@H]2O)C=CC1.[H+]>>CC(C)=CCC/C(C)=C/CC/C(C)=C/CC/C(C)=C/CC/C(C)=C/CC/C(C)=C/CC/C(C)=C/CC/C(C)=C/CC1=C(O)C2=CC=CC=C2C(O)=C1C.NC(=O)C1=CC=C[N+]([C@@H]2O[C@H](COP(=O)([O-])OP(=O)([O-])OC[C@H]3O[C@@H](N4C=NC5=C4N=CN=C5N)[C@H](O)[C@@H]3O)[C@@H](O)[C@H]2O)=C1
Status: approved, chemically balanced.
Gene Ontology function: GO:0103036 NADH dehydrogenase (menaquinone) (non-electrogenic) activity
Specific form of: a menaquinone + NADH + H(+) = a menaquinol + NAD(+) (RHEA:29235)

Literature: PMID:15665480
